Xanthan biosynthesis in Xanthomonas campestris pv. campestris (strain ATCC 33913 / DSM 3586 / NCPPB 528 / LMG 568 / P 25)

Class: Glycan biosynthesis

Member: GDP-mannose:glycolipid 4-beta-D-mannosyltransferase, gene gumI (XCC2447), UniProt Q8P804, EC 2.4.1.251
  beta-D-GlcA-(1->2)-alpha-D-Man-(1->3)-beta-D-Glc-(1->4)-alpha-D-Glc-di-trans,octa-cis-undecaprenyl diphosphate + GDP-alpha-D-mannose = beta-D-Man-(1->4)-beta-D-GlcA-(1->2)-alpha-D-Man-(1->3)-beta-D-Glc-(1->4)-alpha-D-Glc-di-trans,octa-cis-undecaprenyl diphosphate + GDP + H(+) [RHEA:28306]
  Location: Cell inner membrane
  Function: Nonprocessive beta-mannosyltransferase that catalyzes the transfer of a mannose residue from GDP-mannose to glucuronic acid-beta-1,2-mannose-alpha-1,3-glucose-beta-1,4-glucose-PP-polyisoprenyl to form the lipid-linked pentasaccharide repeating unit of xanthan, Man-GlcA-Man-Glc(2)-PP-Pol. Is involved in the biosynthesis of the exopolysaccharide xanthan (By similarity).
Member: UDP-glucuronate:glycolipid 2-beta-glucuronosyltransferase, gene gumK (XCC2445), UniProt Q7CLR5, EC 2.4.1.264
  alpha-D-Man-(1->3)-beta-D-Glc-(1->4)-alpha-D-Glc-1-di-trans,octa-cis-undecaprenyl diphosphate + UDP-alpha-D-glucuronate = beta-D-GlcA-(1->2)-alpha-D-Man-(1->3)-beta-D-Glc-(1->4)-alpha-D-Glc-di-trans,octa-cis-undecaprenyl diphosphate + UDP + H(+) [RHEA:30631]
  Location: Cell inner membrane; Peripheral membrane protein; Cytoplasmic side
